IMP biosynthesis via de novo pathway in Psychromonas ingrahamii (strain DSM 17664 / CCUG 51855 / 37)

Class: Purine metabolism

Sub-pathway: 5-amino-1-(5-phospho-D-ribosyl)imidazole-4-carboxamide from 5-amino-1-(5-phospho-D-ribosyl)imidazole-4-carboxylate
Step 1 of 2: Phosphoribosylaminoimidazole-succinocarboxamide synthase, gene purC (Ping_1862), UniProt A1SVX4, EC 6.3.2.6
  5-amino-1-(5-phospho-D-ribosyl)imidazole-4-carboxylate + L-aspartate + ATP = (2S)-2-[5-amino-1-(5-phospho-beta-D-ribosyl)imidazole-4-carboxamido]succinate + ADP + phosphate + 2 H(+) [RHEA:22628]
  Evidence for the pathway: by sequence model

Sub-pathway: 5-formamido-1-(5-phospho-D-ribosyl)imidazole-4-carboxamide from 5-amino-1-(5-phospho-D-ribosyl)imidazole-4-carboxamide (10-formyl THF route)
Step 1 of 1: Bifunctional purine biosynthesis protein PurH, gene purH (Ping_3220), UniProt A1SZJ2, EC 2.1.2.3, 3.5.4.10
  (6R)-10-formyltetrahydrofolate + 5-amino-1-(5-phospho-beta-D-ribosyl)imidazole-4-carboxamide = 5-formamido-1-(5-phospho-D-ribosyl)imidazole-4-carboxamide + (6S)-5,6,7,8-tetrahydrofolate [RHEA:22192]
  IMP + H2O = 5-formamido-1-(5-phospho-D-ribosyl)imidazole-4-carboxamide [RHEA:18445]
  Evidence for the pathway: by sequence model

Sub-pathway: IMP from 5-formamido-1-(5-phospho-D-ribosyl)imidazole-4-carboxamide
Step 1 of 1: Bifunctional purine biosynthesis protein PurH, gene purH (Ping_3220), UniProt A1SZJ2, EC 2.1.2.3, 3.5.4.10
  (6R)-10-formyltetrahydrofolate + 5-amino-1-(5-phospho-beta-D-ribosyl)imidazole-4-carboxamide = 5-formamido-1-(5-phospho-D-ribosyl)imidazole-4-carboxamide + (6S)-5,6,7,8-tetrahydrofolate [RHEA:22192]
  IMP + H2O = 5-formamido-1-(5-phospho-D-ribosyl)imidazole-4-carboxamide [RHEA:18445]
  Evidence for the pathway: by sequence model

Sub-pathway: N(2)-formyl-N(1)-(5-phospho-D-ribosyl)glycinamide from N(1)-(5-phospho-D-ribosyl)glycinamide (formate route)
Step 1 of 1: Formate-dependent phosphoribosylglycinamide formyltransferase, gene purT (Ping_2234), UniProt A1SWW0, EC 6.3.1.21
  N(1)-(5-phospho-beta-D-ribosyl)glycinamide + formate + ATP => N(2)-formyl-N(1)-(5-phospho-beta-D-ribosyl)glycinamide + ADP + phosphate + H(+) [RHEA:24829]
  Evidence for the pathway: by sequence model
